One subsystem of Pseudomonas aeruginosa UCBPP-PA14 (BioModels MODEL2106110001), a genome-scale metabolic model of Pseudomonas aeruginosa UCBPP-PA14: 164 reactions.

Boundary reactions, extracellular, leaves the system: (R)-3-Hydroxybutanoate; 2-heptyl-3-hydroxy-4-quinolone; 2-keto-3-deoxygluconate; 2-Oxoglutarate; 4-Hydroxyphenylacetate; Acetate; Acetoacetate; Adenosine; Ala-Gln; Ala-His; ala-L-asp-L; Ala-Leu; ala-L-glu-L; ala-L-Thr-L; Allantoin; Aminoethanol; Amylotriose; Arsenate; Arsenite; BET; butanesulfonate; Butyrate; Ca2+; Cbl; Cd2+; Choline; chromate; Citrate; Cl-; CO2; Co2+; Cu2+; Cyanate; Cys-Gly; L-Cystine; Cytidine; Cytosine; D-Alanine; Deoxyadenosine; Deoxycytidine; Deoxyguanosine; Deoxyinosine; Deoxyuridine; D-Fructose; D-fructose-6-phosphate; D-Galactonate; D-Galacturonate; D-Glucarate; D-Glucose; D-glucose-6-phosphate; D-Lactate; D-Lyxitol; D-Malate; D-Methionine; D-Mucic acid; D-Ribose; D-Serine; ethanesulfonate; Fe2+; fe3; Ferrichrome; Fumarate; Galactose; Glucuronate; gly-asn-L; gly-asp-L; Glycerol; Glycerol-3-phosphate; Glycine; Glycolate; Gly-Cys; Gly-Gln; gly-glu-L; Gly-Leu; Gly-Met; Gly-Phe; gly-pro-L; Gly-Tyr; H+; H2O; H2S2O3; hexanesulfonate; Hg2+; HYXN; Inosine; Isethionate; K+; 5'-Deoxyadenosine; L-Alanine; L-alanylglycine; L-Arabinose; L-Arginine; L-Asparagine; L-Aspartate; L-Cysteate; L-Cysteine; L-Glutamate; L-Glutamine; L-Histidine; L-Inositol; L-Isoleucine; L-Lactate; L-Leucine; L-Lysine; L-Malate; L-Methionine; L-methionine R-oxide; L-Methionine S-oxide; L-Phenylalanine; L-Proline; L-Serine; L-Threonine; L-Tryptophan; L-Tyrosine; L-Valine; Malonate; Maltohexaose; Maltose; methanesulfonate; met-L-ala-L; Mg; Mn2+; Molybdate; MOPS; Na+; N-Acetyl-D-glucosamine; NH3; Ni2+; Nitrate; Nitrite; N2; O2; Ornithine; Pb; Phosphate; PPi; Propionate; Putrescine; Pyruvate; Sorbitol; Spermidine; Succinate; Sulfate; Sulfoacetate; Taurine; Thiamin; Thymidine; Thyminose; trans-4-Hydroxy-L-proline; Uracil.

Boundary reactions, extracellular, leaves the system: Urea; Uridine; Vitamin B12; Vitamin B12r; XAN; Xylitol; Xylose; Zn2+; cis-Aconitate; Glucose-1-phosphate; D-Mannitol; Itaconate; Urocanate; GABA.

Subsystem: Exchange